Causal activity model. Organism: Danio rerio.

1. activity of ush2a [mutant phenotype: PMID 35672333]
   is causally upstream of or within visual perception [mutant phenotype: PMID 35672333]
Other statements:
- molecular_function
- ush2a
- visual perception

Gene products: ush2a

Model: Visual perception enabled by ush2a Drer